A drug

[Properties]
* Formula: C13H13N3O3
* Exact mass: 259.0957
* Mol weight: 259.26

[Efficacy]
* Cardiotonic, Phosphodiesterase inhibitor

[Pathways of the targets]
* cAMP signaling pathway (hsa04024)

[Interactions]
* Drug interaction

[Class]
* Cardiovascular agent
* DG01703  Cardiotonic
* DG01758  Pimobendan type cardiotonic
* DG01507  Phosphodiesterase III inhibitor
* DG01758  Pimobendan type cardiotonic

This drug is Bemoradan (USAN/INN).
KEGG drug D03075

[Classification]
* Drug groups > Cardiovascular agent > DG01703  Cardiotonic > DG01758  Pimobendan type cardiotonic
* Drug groups > Cardiovascular agent > DG01507  Phosphodiesterase III inhibitor > DG01758  Pimobendan type cardiotonic
* Target-based classification of drugs > Enzymes > Hydrolases (EC3) > Phosphodiesterases > PDE

[Cross-references]
* CAS: 112018-01-6
* PubChem: 17397230
* LigandBox: D03075
* NIKKAJI: J272.095G
